myristoyllysophosphatidylcholine
Sus scrofa, Comparative Toxicogenomics Database, MeSH C035255

Effects on cell and tissue processes:
- [Bungarotoxins affects metabolic process] which results in decreased abundance of myristoyllysophosphatidylcholine, in Serum (PMID 34343594)
